Reaction: H2O + 2-Hydroxy-6-oxohexa-2,4-dienoate <-> Formate + 2-Hydroxy-2,4-pentadienoate (SABIO-RK)

Burkholderia xenovorans: 2,6-dioxo-6-phenylhexa-3-enoate hydrolase (EC 3.7.1.8). Source: Purification and Preliminary Characterization of a Serine Hydrolase Involved in the Microbial Degradation of Polychlorinated Biphenyls (PMID 9722515).
  - 2-Hydroxy-6-oxohexa-2,4-dienoate + H2O => 2-Hydroxy-2,4-pentadienoate + Formate; rate law Michaelis-Menten; recombinant; pH 7.5, 24.9 °C; Km(2-Hydroxy-6-oxohexa-2,4-dienoate) 3.9e-05 ± 2e-06 M, concentration(2-Hydroxy-6-oxohexa-2,4-dienoate) 1e-05 M, kcat/Km(2-Hydroxy-6-oxohexa-2,4-dienoate) 2600 ± 70 M^-1 s^-1, kcat 0.1 ± 0.002 s^-1
Pseudomonas putida: Carboxylic ester hydrolases (EC 3.1.1), todF (P23133). Source: Purification and Preliminary Characterization of a Serine Hydrolase Involved in the Microbial Degradation of Polychlorinated Biphenyls (PMID 9722515).
  - H2O + 2-Hydroxy-6-oxohexa-2,4-dienoate => 2-Hydroxy-2,4-pentadienoate + Formate; rate law Michaelis-Menten; recombinant; pH 7.5, 24.9 °C; kcat/Km(2-Hydroxy-6-oxohexa-2,4-dienoate) 1.2e+05 ± 2000 M^-1 s^-1, kcat 2.2 ± 0.03 s^-1, Km(2-Hydroxy-6-oxohexa-2,4-dienoate) 1.8e-05 ± 5e-07 M, concentration(2-Hydroxy-6-oxohexa-2,4-dienoate) 1e-05 M